FBA analysis of pfk1Δ and pfk2Δ strains
Mechanistic and applied study of phosphofructokinases, the “gatekeeper” of the glycolytic pathway on the central carbon metabolism. Lingyun Li, et al. Metab Eng Commun. 2026 Jun;22(NA). PMC12808500, F1

FBA analysis of pfk1Δ and pfk2Δ strains. FBA prediction of metabolic flux distributions in central metabolic pathways (a) and electron transport chain (b) from reference strain, pfk1Δ strain and pfk2Δ strain during the log phase of the batch culture. Fluxes were normalized to 100 units of glucose uptake in central metabolic pathways. Glu: glucose; G6P: glucose-6-phosphate; F6P: fructose-6-phosphate; FBP: fructose-1,6-phosphate; DHAP: dihydroxyacetone phosphate; GAP: glyceraldehydes-3-phosphate; GP3P: glyceraldehyde 3-phosphate; 1,3PDG: 1,3-diphosphoglycerate; 3 PG: 3-phosphoglycerate; 2 PG: 2-phosphoglycerate; PEP: phosphoenolpyruvate; Pyr: pyruvate; D6PGL: 6-phosphogluconolactonase; D6PGC: 6-phosphogluconate dehydrogenase; Ru5P: ribulose-5-phosphate; R5P: ribose-5-phosphate; X5P: xylulose-5-phosphate; S7P: sedoheptulose-7-phosphate; E4P: erythrose-4-phosphate; OA: oxaloacetate; MAL: malate; GLX: glyoxylate; SUC: succinate; ICIT: isocitrate; AKG: alpha-Ketoglutarate; CIT: citrate; FUM: fumarate

Candidate Homo sapiens genes, from OCR of the figure and alias matching: MAL, CIT, ACO1, NDE1
